Curated chemical-gene interactions, Comparative Toxicogenomics Database (part 1 of 3)
Organism: Homo sapiens

The compound results in increased expression of mRNA:
- AHR, ATF3, CCL1, CCL4, IDO1, IDO2, IL12A, IL1B (PMID 27783115)
- EIF2AK2, IFNB1, MX1, OAS1, TLR2, TLR3, TLR7 (PMID 17669408)
- IFIT1, ISG15, STAT1, STAT2 (PMID 31154625)
- IFITM1, IRF7, IRF9, OAS2 (PMID 22240577)
- CCL5, TSLP (PMID 23688403)
- GZMB, PRF1 (PMID 23618096)
- IFIH1, SERPINE1 (PMID 30341573)
- KPNA7, NFKB1 (PMID 34696514)
- CXCL10 (PMID 32244040)
- CXCL8 (PMID 18779317)
- IFIT2 (PMID 34051100)
- IFNG (PMID 28572013)
- IFNL1 (PMID 35817128)
- IL6 (PMID 16399790)
- RIGI (PMID 27183587)
- TICAM1 (PMID 21418039)
- TNF (PMID 36958387)

The compound results in increased expression of protein:
- IL1B, IL33, IL4, TNF (PMID 30017638)
- KLF4, MYC, POU5F1, SOX2 (PMID 29486283)
- CD40, CD80, CD86 (PMID 15246609)
- GZMB, PRF1 (PMID 23618096)
- AHR (PMID 27783115)
- BAX (PMID 21418039)
- CD83 (PMID 17698565)
- CXCL10 (PMID 26682054)
- CXCL8 (PMID 26456670)
- IFNB1 (PMID 32244040)
- IL12B (PMID 16890772)
- SERPINE1 (PMID 30341573)
- TSLP (PMID 23688403)

The compound results in increased secretion of protein:
- IFNG, IL1B, IL2, IL4 (PMID 23618096)
- CCL2, CXCL10, TGFB1 (PMID 34740670)
- CXCL8, DEFB4A, TNF (PMID 17669408)
- CSF2 (PMID 35817128)
- IFNB1 (PMID 22558189)
- IL10 (PMID 16224278)
- IL6 (PMID 17698565)

The compound affects the localization of protein:
- ADAR, G3BP1, SND1, TIAL1 (PMID 22240577)
- IRF3 (PMID 32244040)
- RELA (PMID 18779317)

The compound results in increased phosphorylation of protein:
- EIF2AK2, EIF2S1 (PMID 22240577)
- IRF3, NFKBIA (PMID 18779317)
- MAP3K11 (PMID 17698565)
- RELA (PMID 24709138)

The compound results in increased activity of protein:
- CASP3, CASP8, CASP9 (PMID 21418039)
- TLR3 (PMID 21398612)

The compound results in decreased expression of protein:
- BCL2, BID (PMID 21418039)
- F11R (PMID 20932985)

The compound results in increased expression of:
- CCL5, CXCL8, IL6 (PMID 24709138)

Interactions in context:
- [TL8-506 co-treated with the compound] results in increased expression of ABAT mRNA (PMID 35688559)
- [TL8-506 co-treated with the compound] results in increased expression of AMIGO2 mRNA (PMID 35688559)
- [TL8-506 co-treated with the compound] results in increased expression of APOBR mRNA (PMID 35688559)
- [TL8-506 co-treated with the compound] results in increased expression of ATP6V0A2 mRNA (PMID 35688559)
- [TL8-506 co-treated with the compound] results in increased expression of B3GNT7 mRNA (PMID 35688559)
- [TL8-506 co-treated with the compound] results in increased expression of B4GALT5 mRNA (PMID 35688559)
- [TL8-506 co-treated with the compound] results in increased expression of BAALC mRNA (PMID 35688559)
- the compound promotes the reaction [Arsenic Trioxide results in decreased expression of BIRC5 protein] (PMID 21418039)
- Acetylcysteine inhibits the reaction [Arsenic Trioxide promotes the reaction [the compound results in increased activity of CASP3 protein]] (PMID 21418039)
- Acetylcysteine inhibits the reaction [the compound promotes the reaction [Arsenic Trioxide results in increased activity of CASP3 protein]] (PMID 21418039)
- Arsenic Trioxide promotes the reaction [the compound results in increased activity of CASP3 protein] (PMID 21418039)
- the compound promotes the reaction [Arsenic Trioxide results in increased activity of CASP3 protein] (PMID 21418039)
- Arsenic Trioxide promotes the reaction [the compound results in increased activity of CASP8 protein] (PMID 21418039)
- the compound promotes the reaction [Arsenic Trioxide results in increased activity of CASP8 protein] (PMID 21418039)
- Acetylcysteine inhibits the reaction [Arsenic Trioxide promotes the reaction [the compound results in increased activity of CASP9 protein]] (PMID 21418039)
- Acetylcysteine inhibits the reaction [the compound promotes the reaction [Arsenic Trioxide results in increased activity of CASP9 protein]] (PMID 21418039)
- Arsenic Trioxide promotes the reaction [the compound results in increased activity of CASP9 protein] (PMID 21418039)
- the compound promotes the reaction [Arsenic Trioxide results in increased activity of CASP9 protein] (PMID 21418039)
- [TL8-506 co-treated with the compound] results in increased secretion of CCL20 protein (PMID 35688559)
- [TL8-506 co-treated with the compound] results in increased expression of CCL3 mRNA (PMID 35688559)
- [TL8-506 co-treated with the compound] results in increased secretion of CCL3 protein (PMID 35688559)
- [TL8-506 co-treated with the compound] results in increased expression of CCL3L1 mRNA (PMID 35688559)
- 6-formylindolo(3,2-b)carbazole inhibits the reaction [the compound results in increased expression of CCL4 mRNA] (PMID 27783115)
- Tetrachlorodibenzodioxin inhibits the reaction [the compound results in increased expression of CCL4 mRNA] (PMID 27783115)
- [TL8-506 co-treated with the compound] results in increased expression of CCL4 mRNA (PMID 35688559)
- [TL8-506 co-treated with the compound] results in increased secretion of CCL4 protein (PMID 35688559)
- [TL8-506 co-treated with the compound] results in increased expression of CCL4L2 mRNA (PMID 35688559)
- 15-deoxy-delta(12,14)-prostaglandin J2 inhibits the reaction [[the compound co-treated with IL4 protein] results in increased expression of CCL5 mRNA] (PMID 23688403)
- amorolfine inhibits the reaction [[the compound co-treated with IL4 protein] results in increased expression of CCL5 mRNA] (PMID 23688403)
- butenafine inhibits the reaction [[the compound co-treated with IL4 protein] results in increased expression of CCL5 mRNA] (PMID 23688403)
- helenalin inhibits the reaction [[the compound co-treated with IL4 protein] results in increased expression of CCL5 mRNA] (PMID 23688403)
- IL4 protein promotes the reaction [the compound results in increased expression of CCL5 mRNA] (PMID 23688403)
- Itraconazole inhibits the reaction [[the compound co-treated with IL4 protein] results in increased expression of CCL5 mRNA] (PMID 23688403)
- Ketoconazole inhibits the reaction [[the compound co-treated with IL4 protein] results in increased expression of CCL5 mRNA] (PMID 23688403)
- luliconazole inhibits the reaction [[the compound co-treated with IL4 protein] results in increased expression of CCL5 mRNA] (PMID 23688403)
- Particulate Matter inhibits the reaction [the compound results in increased expression of CCL5] (PMID 24709138)
- [the compound co-treated with IL4 protein] results in increased expression of CCL5 mRNA (PMID 23688403)
- Terbinafine inhibits the reaction [[the compound co-treated with IL4 protein] results in increased expression of CCL5 mRNA] (PMID 23688403)
- [TL8-506 co-treated with the compound] results in increased expression of CCL5 mRNA (PMID 35688559)
- Vehicle Emissions inhibits the reaction [the compound results in increased expression of CCL5] (PMID 24709138)
- [TL8-506 co-treated with the compound] results in increased expression of CCR7 mRNA (PMID 35688559)
- [TL8-506 co-treated with the compound] results in increased expression of CD200 mRNA (PMID 35688559)
- [the compound co-treated with IFNG protein] results in increased secretion of CD40 protein (PMID 16224278)
- [TL8-506 co-treated with the compound] results in increased expression of CD40 mRNA (PMID 35688559)
- [TL8-506 co-treated with the compound] results in increased expression of CD44 mRNA (PMID 35688559)
- CEP-11004 inhibits the reaction [the compound results in increased expression of CD83 protein] (PMID 17698565)
- SB 203580 inhibits the reaction [the compound results in increased expression of CD83 protein] (PMID 17698565)
- CEP-11004 inhibits the reaction [the compound results in increased expression of CD86 protein] (PMID 17698565)
- Particulate Matter analog inhibits the reaction [the compound results in increased expression of CD86 protein] (PMID 16890772)
- [the compound co-treated with IFNG protein] results in increased secretion of CD86 protein (PMID 16224278)
- SB 203580 inhibits the reaction [the compound results in increased expression of CD86 protein] (PMID 17698565)
- Vehicle Emissions analog inhibits the reaction [the compound results in increased expression of CD86 protein] (PMID 16890772)
- [the compound co-treated with Atorvastatin] results in decreased expression of CDC42 mRNA (PMID 34696514)
- [TL8-506 co-treated with the compound] results in increased expression of CDC42EP3 mRNA (PMID 35688559)
- [TL8-506 co-treated with the compound] results in increased expression of CDH1 mRNA (PMID 35688559)
- [TL8-506 co-treated with the compound] results in increased expression of CDK6 mRNA (PMID 35688559)
- [the compound co-treated with 6-formylindolo(3,2-b)carbazole] results in increased expression of CDX2 mRNA (PMID 27783115)
- [the compound co-treated with Tetrachlorodibenzodioxin] results in increased expression of CDX2 mRNA (PMID 27783115)
- inotodiol inhibits the reaction [the compound results in increased expression of and results in increased phosphorylation of CHUK protein] (PMID 37886743)
- the compound results in increased expression of and results in increased phosphorylation of CHUK protein (PMID 37886743)
- [TL8-506 co-treated with the compound] results in increased expression of CKB mRNA (PMID 35688559)
- [TL8-506 co-treated with the compound] results in increased expression of CLCF1 mRNA (PMID 35688559)
- Smoke inhibits the reaction [the compound results in increased secretion of CSF2 protein] (PMID 35817128)
- [TL8-506 co-treated with the compound] results in increased expression of CSF2 mRNA (PMID 35688559)
- [TL8-506 co-treated with the compound] results in increased secretion of CSF2 protein (PMID 35688559)
- [TL8-506 co-treated with the compound] results in increased expression of CSRP2 mRNA (PMID 35688559)
- [TL8-506 co-treated with the compound] results in increased secretion of CXCL1 protein (PMID 35688559)
- bafilomycin A1 inhibits the reaction [the compound results in increased expression of CXCL10 protein] (PMID 26682054)
- Cannabidiol inhibits the reaction [the compound results in increased expression of CXCL10 mRNA] (PMID 32244040)
- Cannabidiol inhibits the reaction [the compound results in increased expression of CXCL10 protein] (PMID 32244040)
- Cannabidiol inhibits the reaction [the compound results in increased secretion of CXCL10 protein] (PMID 34740670)
- Chloroquine inhibits the reaction [the compound results in increased expression of CXCL10 protein] (PMID 26682054)
- [Dronabinol co-treated with Cannabidiol] inhibits the reaction [the compound results in increased expression of CXCL10 protein] (PMID 32244040)
- Dronabinol inhibits the reaction [the compound results in increased expression of CXCL10 mRNA] (PMID 32244040)
- Dronabinol inhibits the reaction [the compound results in increased expression of CXCL10 protein] (PMID 32244040)
- [Pam(3)CSK(4) peptide co-treated with Antigens, Bacterial co-treated with the compound co-treated with Lipopolysaccharides co-treated with FSL-1 lipoprotein, synthetic co-treated with Imiquimod co-treated with Polyribonucleotides co-treated with ProMune] results in increased expression of CXCL10 protein (PMID 28655636)
- Particulate Matter inhibits the reaction [[Pam(3)CSK(4) peptide co-treated with Antigens, Bacterial co-treated with the compound co-treated with Lipopolysaccharides co-treated with FSL-1 lipoprotein, synthetic co-treated with Imiquimod co-treated with Polyribonucleotides co-treated with ProMune] results in increased expression of CXCL10 protein] (PMID 28655636)
- Phosphorothioate Oligonucleotides inhibits the reaction [the compound results in increased expression of CXCL10 protein] (PMID 26682054)
- Smoke inhibits the reaction [the compound results in increased expression of CXCL10 protein] (PMID 28572013)
- Smoke inhibits the reaction [the compound results in increased secretion of CXCL10 protein] (PMID 35817128)
- Vehicle Emissions inhibits the reaction [[Pam(3)CSK(4) peptide co-treated with Antigens, Bacterial co-treated with the compound co-treated with Lipopolysaccharides co-treated with FSL-1 lipoprotein, synthetic co-treated with Imiquimod co-treated with Polyribonucleotides co-treated with ProMune] results in increased expression of CXCL10 protein] (PMID 28655636)
- 1,3-bis(4-hydroxyphenyl)-4-methyl-5-(4-(2-piperidinylethoxy)phenol)-1H-pyrazole inhibits the reaction [Estradiol promotes the reaction [the compound results in increased expression of CXCL8 protein]] (PMID 30017638)
- 15-deoxy-delta(12,14)-prostaglandin J2 inhibits the reaction [[the compound co-treated with IL4 protein] results in increased expression of CXCL8 mRNA] (PMID 23688403)
- 2-(2-amino-3-methoxyphenyl)-4H-1-benzopyran-4-one inhibits the reaction [the compound results in increased secretion of CXCL8 protein] (PMID 20932985)
- 2,2-bis(4-hydroxyphenyl)-1,1,1-trichloroethane promotes the reaction [the compound results in increased expression of CXCL8 protein] (PMID 30017638)
- 2-(4-morpholinyl)-8-phenyl-4H-1-benzopyran-4-one inhibits the reaction [the compound results in increased secretion of CXCL8 protein] (PMID 20932985)
- 4,4',4''-(4-propyl-((1)H)-pyrazole-1,3,5-triyl) tris-phenol promotes the reaction [the compound results in increased expression of CXCL8 protein] (PMID 30017638)
- amorolfine inhibits the reaction [[the compound co-treated with IL4 protein] results in increased expression of CXCL8 mRNA] (PMID 23688403)
- butenafine inhibits the reaction [[the compound co-treated with IL4 protein] results in increased expression of CXCL8 mRNA] (PMID 23688403)
- CpG ODN 2006 inhibits the reaction [the compound results in increased secretion of CXCL8 protein] (PMID 20932985)
- Estradiol promotes the reaction [the compound results in increased expression of CXCL8 protein] (PMID 30017638)
- helenalin inhibits the reaction [[the compound co-treated with IL4 protein] results in increased expression of CXCL8 mRNA] (PMID 23688403)
- IL4 protein promotes the reaction [the compound results in increased expression of CXCL8 mRNA] (PMID 23688403)
- Itraconazole inhibits the reaction [[the compound co-treated with IL4 protein] results in increased expression of CXCL8 mRNA] (PMID 23688403)
- Ketoconazole inhibits the reaction [[the compound co-treated with IL4 protein] results in increased expression of CXCL8 mRNA] (PMID 23688403)
- luliconazole inhibits the reaction [[the compound co-treated with IL4 protein] results in increased expression of CXCL8 mRNA] (PMID 23688403)
- N-(3,5-bis(trifluoromethyl)phenyl)-5-chloro-2-hydroxybenzamide inhibits the reaction [the compound results in increased secretion of CXCL8 protein] (PMID 20932985)
- Particulate Matter promotes the reaction [the compound results in increased expression of CXCL8] (PMID 24709138)
- the compound affects the reaction [Gold Sodium Thiosulfate results in increased secretion of CXCL8 protein] (PMID 25458486)
- [the compound co-treated with IL4 protein] results in increased expression of CXCL8 mRNA (PMID 23688403)
- pyrazolanthrone inhibits the reaction [the compound results in increased secretion of CXCL8 protein] (PMID 20932985)
- RTKI cpd inhibits the reaction [the compound results in increased secretion of CXCL8 protein] (PMID 20932985)
- SB 203580 inhibits the reaction [the compound results in increased secretion of CXCL8 protein] (PMID 20932985)
- Smoke inhibits the reaction [the compound results in increased secretion of CXCL8 protein] (PMID 35817128)
- Terbinafine inhibits the reaction [[the compound co-treated with IL4 protein] results in increased expression of CXCL8 mRNA] (PMID 23688403)
- [TL8-506 co-treated with the compound] results in increased expression of CXCL8 mRNA (PMID 35688559)
- TLR3 protein affects the reaction [the compound results in increased expression of CXCL8 mRNA] (PMID 18779317)
- TP53 protein affects the reaction [the compound results in increased expression of CXCL8 mRNA] (PMID 18779317)
- Vehicle Emissions promotes the reaction [the compound results in increased expression of CXCL8] (PMID 24709138)
- Vehicle Emissions promotes the reaction [the compound results in increased secretion of CXCL8 protein] (PMID 26160521)
- the compound promotes the reaction [6-formylindolo(3,2-b)carbazole results in increased expression of CYP1A1 mRNA] (PMID 27783115)
- [TL8-506 co-treated with the compound] results in increased expression of DDX21 mRNA (PMID 35688559)
- [TL8-506 co-treated with the compound] results in increased expression of DDX60 mRNA (PMID 35688559)
- [TL8-506 co-treated with the compound] results in increased expression of DHX58 mRNA (PMID 35688559)
- [Arsenicals co-treated with the compound co-treated with Alitretinoin] results in increased expression of DNMT1 mRNA (PMID 34303791)
- [Arsenicals co-treated with the compound] results in increased expression of DNMT1 mRNA (PMID 34303791)
- [Arsenicals co-treated with the compound co-treated with Alitretinoin] results in increased expression of DNMT3A mRNA (PMID 34303791)
- [Arsenicals co-treated with the compound] results in increased expression of DNMT3A mRNA (PMID 34303791)
- [TL8-506 co-treated with the compound] results in increased expression of EBI3 mRNA (PMID 35688559)
- [TL8-506 co-treated with the compound] results in increased expression of EPB41L5 mRNA (PMID 35688559)
- [TL8-506 co-treated with the compound] results in increased expression of EXT1 mRNA (PMID 35688559)
- 2-(4-morpholinyl)-8-phenyl-4H-1-benzopyran-4-one inhibits the reaction [the compound results in decreased expression of F11R protein] (PMID 20932985)
- CpG ODN 2006 inhibits the reaction [the compound results in decreased expression of F11R protein] (PMID 20932985)
- N-(3,5-bis(trifluoromethyl)phenyl)-5-chloro-2-hydroxybenzamide inhibits the reaction [the compound results in decreased expression of F11R protein] (PMID 20932985)
- RTKI cpd inhibits the reaction [the compound results in decreased expression of F11R protein] (PMID 20932985)
- SB 203580 inhibits the reaction [the compound results in decreased expression of F11R protein] (PMID 20932985)
- [TL8-506 co-treated with the compound] results in increased expression of FAM126A mRNA (PMID 35688559)
- [TL8-506 co-treated with the compound] results in increased expression of FLT1 mRNA (PMID 35688559)
- [TL8-506 co-treated with the compound] results in increased expression of FOSL1 mRNA (PMID 35688559)
- [TL8-506 co-treated with the compound] results in increased expression of FOXP1 mRNA (PMID 35688559)
- [TL8-506 co-treated with the compound] results in increased expression of FSD1L mRNA (PMID 35688559)
- [TL8-506 co-treated with the compound] results in increased expression of FXYD6 mRNA (PMID 35688559)
- [TL8-506 co-treated with the compound] results in increased expression of G0S2 mRNA (PMID 35688559)
- [TL8-506 co-treated with the compound] results in increased expression of GALNT12 mRNA (PMID 35688559)
- [TL8-506 co-treated with the compound] results in increased expression of GALNT3 mRNA (PMID 35688559)
- [TL8-506 co-treated with the compound] results in increased expression of GNS mRNA (PMID 35688559)
- [TL8-506 co-treated with the compound] results in increased expression of GRWD1 mRNA (PMID 35688559)
- [TL8-506 co-treated with the compound] results in increased expression of GTPBP4 mRNA (PMID 35688559)
- Particulate Matter inhibits the reaction [the compound results in increased expression of GZMB mRNA] (PMID 23618096)
- Particulate Matter inhibits the reaction [the compound results in increased expression of GZMB protein] (PMID 23618096)
- Vehicle Emissions inhibits the reaction [the compound results in increased expression of GZMB mRNA] (PMID 23618096)
- Vehicle Emissions inhibits the reaction [the compound results in increased expression of GZMB protein] (PMID 23618096)
- [TL8-506 co-treated with the compound] results in increased expression of HAUS6 mRNA (PMID 35688559)
- [TL8-506 co-treated with the compound] results in increased expression of HERC5 mRNA (PMID 35688559)
- [TL8-506 co-treated with the compound] results in increased expression of HERC6 mRNA (PMID 35688559)
- [TL8-506 co-treated with the compound] results in increased expression of HLA-DOB mRNA (PMID 35688559)
- Indoprofen inhibits the reaction [the compound results in increased secretion of and affects the localization of HMGB1 protein] (PMID 34755645)
- the compound results in increased secretion of and affects the localization of HMGB1 protein (PMID 34755645)
- [TL8-506 co-treated with the compound] results in increased expression of HYCC1 mRNA (PMID 35688559)
- [TL8-506 co-treated with the compound] results in increased expression of IFI44 mRNA (PMID 35688559)
- IRF7 protein mutant form inhibits the reaction [the compound results in increased expression of IFIH1 mRNA] (PMID 31154625)
- Nicotine inhibits the reaction [the compound results in increased expression of IFIH1 mRNA] (PMID 31154625)
- IRF7 protein mutant form inhibits the reaction [the compound results in increased expression of IFIT1 mRNA] (PMID 31154625)
- Nicotine inhibits the reaction [the compound results in increased expression of IFIT1 mRNA] (PMID 31154625)
- Acetylcysteine inhibits the reaction [Dieldrin inhibits the reaction [the compound results in increased expression of IFIT2 mRNA]] (PMID 34051100)
- Dieldrin inhibits the reaction [the compound results in increased expression of IFIT2 mRNA] (PMID 34051100)
- [TL8-506 co-treated with the compound] results in increased expression of IFIT2 mRNA (PMID 35688559)
- Cannabidiol inhibits the reaction [the compound results in increased expression of IFNB1 mRNA] (PMID 32244040)
- [Dronabinol co-treated with Cannabidiol] inhibits the reaction [the compound results in increased expression of IFNB1 mRNA] (PMID 32244040)
- Dronabinol inhibits the reaction [the compound results in increased expression of IFNB1 mRNA] (PMID 32244040)
- IRF7 protein affects the reaction [the compound results in increased expression of IFNB1 mRNA] (PMID 31154625)
- IRF7 protein mutant form affects the reaction [Nicotine inhibits the reaction [the compound results in increased expression of IFNB1 mRNA]] (PMID 31154625)
- IRF7 protein mutant form inhibits the reaction [Nicotine inhibits the reaction [the compound results in increased secretion of IFNB1 protein]] (PMID 31154625)
- IRF7 protein mutant form inhibits the reaction [the compound results in increased secretion of IFNB1 protein] (PMID 31154625)
- Nicotine inhibits the reaction [the compound results in increased expression of IFNB1 mRNA] (PMID 31154625)
- Nicotine inhibits the reaction [the compound results in increased secretion of IFNB1 protein] (PMID 31154625)
- Smoke inhibits the reaction [the compound results in increased expression of IFNB1 mRNA] (PMID 28572013, 35817128)
- [TL8-506 co-treated with the compound] results in increased expression of IFNB1 mRNA (PMID 35688559)
- [TL8-506 co-treated with the compound] results in increased secretion of IFNB1 protein (PMID 35688559)
- TLR3 protein affects the reaction [the compound results in increased expression of IFNB1 mRNA] (PMID 18779317)
- TP53 protein affects the reaction [the compound results in increased expression of IFNB1 mRNA] (PMID 18779317)
- [Vehicle Emissions analog co-treated with the compound] results in increased expression of IFNB1 mRNA (PMID 16399790)
- Wortmannin inhibits the reaction [[Vehicle Emissions analog co-treated with the compound] results in increased expression of IFNB1 mRNA] (PMID 16399790)
- Smoke inhibits the reaction [the compound results in increased expression of IFNG mRNA] (PMID 28572013)
- Smoke inhibits the reaction [the compound results in increased expression of IFNL1 mRNA] (PMID 35817128)
- [TL8-506 co-treated with the compound] results in increased expression of IFNLR1 mRNA (PMID 35688559)
- [TL8-506 co-treated with the compound] results in increased expression of IGF2R mRNA (PMID 35688559)
- [TL8-506 co-treated with the compound] results in increased expression of IGSF3 mRNA (PMID 35688559)
- CEP-11004 inhibits the reaction [the compound results in increased secretion of IL10 protein] (PMID 17698565)
- SB 203580 inhibits the reaction [the compound results in increased secretion of IL10 protein] (PMID 17698565)
- [TL8-506 co-treated with the compound] results in increased secretion of IL10 protein (PMID 35688559)
- 6-formylindolo(3,2-b)carbazole inhibits the reaction [the compound results in increased expression of IL12A mRNA] (PMID 27783115)
- [CL 075 co-treated with the compound] results in increased secretion of [IL12A protein binds to IL12B protein] (PMID 35688559)

Compound: Poly I-C (MeSH D011070)
